# Il22ra1 (interleukin 22 receptor, alpha 1)

Organism: Mus musculus
Source: PhosphoSitePlus regulatory sites

Modified sites with a known effect (3):
- S410 phosphorylation: YAVCVEDsGKDSTPG | function: protein stabilization | PMID 24742671
- S414 phosphorylation: VEDSGKDsTPGILST | function: protein stabilization | PMID 24742671
- K449 ubiquitylation: PGDLSLQkVTSLGEG | function: protein degradation | PMID 24742671

Protein type: Membrane protein, integral
UniProt: Q80XZ4
